MNXR179478: RXN-6384

Reaction: 3-hydroxypropanoyl-CoA = CoA + 3-hydroxypropanoate
Not balanced or not checked.
Compounds:
- 3-hydroxypropanoyl-CoA (MNXM1363894; chebi:58528), C24H36N7O18P3S, charge -4, SMILES CC(C)(COP(=O)([O-])OP(=O)([O-])OC[C@H]1O[C@@H](N2C=NC3=C2N=CN=C3N)[C@H](O)[C@@H]1OP(=O)([O-])[O-])[C@@H](O)C(=O)NCCC(=O)NCCSC(=O)CCO
- CoA (MNXM727276; chebi:57287), C21H32N7O16P3S, charge -4, SMILES CC(C)(COP(=O)([O-])OP(=O)([O-])OC[C@H]1O[C@@H](N2C=NC3=C2N=CN=C3N)[C@H](O)[C@@H]1OP(=O)([O-])[O-])[C@@H](O)C(=O)NCCC(=O)NCCS
- 3-hydroxypropanoate (MNXM872; chebi:16510), C3H5O3, charge -1, SMILES O=C([O-])CCO

The same reaction in each source database:
- ModelSEED rxn30871 (RXN-6384; reac_854): 3-Hydroxypropanoyl-CoA = CoA + Hydracrylic acid
